# NOTCH3
Type: protein
Organism: Homo sapiens
Identifier: Q9UM47
Protein name: Neurogenic locus notch homolog protein 3

Curated causal relations that act on it:
1. DLL1 (Delta-like protein 1) up-regulates NOTCH3 by binding.
  Evidence (PMID 11006133; Homo sapiens): These results suggest that delta1, jagged1, and jagged2 are ligands for notch1 and notch3 receptors.
2. JAG1 (Protein jagged-1) up-regulates NOTCH3 by binding.
  Evidence (PMID 18660822; Homo sapiens; Binding Calcium-dependent): Here we report the first x-ray structure of a functional fragment of a notch ligand, the dsl-egf3 domains of human jagged-1 (j-1dsl-egf3). The structure identifies a highly conserved face of the dsl domain and we show, by functional analysis of drosophila ligand mutants, that this surface is required for both cis- and trans-regulatory interactions with notch.
3. JAG2 (Protein jagged-2) up-regulates NOTCH3 by binding.
  Evidence (PMID 11006133; Homo sapiens): These results suggest that delta1, jagged1, and jagged2 are ligands for notch1 and notch3 receptors.
4. MAML1 (Mastermind-like protein 1) up-regulates NOTCH3 by binding.
  Evidence (PMID 11101851; Homo sapiens): Maml1 binds to the ankyrin repeat domain of all four mammalian notch receptors, forms a dna-binding complex with icn and rbp-jkappa, and amplifies notch-induced transcription of hes1.
5. MAML3 (Mastermind-like protein 3) up-regulates NOTCH3 by binding.
  Evidence (PMID 12370315; Homo sapiens): We report here the cloning and characterization of two new genes, maml2 and maml3, that also function as transcriptional coactivators for notch receptors.
6. gamma-secretase (complex: PSEN1, NCSTN, APH1A, PSENEN) up-regulates the activity of NOTCH3 by cleavage.
  Evidence (PMID 25610395; Homo sapiens): The membrane-bound Notch segment that results from this cleavage, known as Notch Intracellular Truncation domain (NEXT), is a -secretase substrate (Kopan and Ilagan, 2009). -Secretase performs the subsequent cleavage at S3 (De Strooper et al., 1999), releasing Notch intracellular domain (NICD) from the membrane and allowing for signal transduction through binding with the CBL-1, Su(H), Lag-1 (CSL; Schroeter et al., 1998; Struhl and Adachi, 1998) family of DNA binding proteins.
7. EGFR (Epidermal growth factor receptor) up-regulates the activity of NOTCH3 by phosphorylation.
  Evidence (PMID 25125655; Homo sapiens): Here, we report that treatment of EGFR mutated lung cancer cell lines with erlotinib, while showing robust cell death, enriches the ALDH+ stem like cells through EGFR dependent activation of Notch3. We also find a kinase-dependent physical association between the Notch3 and EGFR receptors and tyrosine phosphorylation of Notch3.
8. ERBB2 (Receptor tyrosine-protein kinase erbB-2) increases the expression of NOTCH3 by transcriptional regulation (indirect).
  Evidence (PMID 21743488; Homo sapiens, breast cancer cell): We demonstrate that her2 overexpression in this cellular model of dcis drives transcriptional upregulation of multiple components of the notch survival pathway. Importantly, luminal filling required upregulation of a signaling pathway comprising notch3, its cleaved intracellular domain and the transcriptional regulator hes1.
9. TCF12 (Transcription factor 12) increases the expression of NOTCH3 by transcriptional regulation (indirect).
  Evidence (PMID 22577461; Homo sapiens, T-lymphocyte): Hebalt positively regulates t-cell genes, such as pt_ and notch3
10. FOXO (protein family: FOXO6, FOXO3, FOXO4, FOXO1) down-regulates the quantity of NOTCH3 by transcriptional regulation (indirect).
  Evidence (PMID 24749067; Mus musculus): We demonstrate that FOXO3, perhaps by activating Notch signaling, promotes the quiescent state during SC self-renewal in adult muscle regeneration.
11. FOXO3 (Forkhead box protein O3) down-regulates the quantity of NOTCH3 by transcriptional regulation (indirect).
  Evidence (PMID 24749067; Mus musculus): We demonstrate that FOXO3, perhaps by activating Notch signaling, promotes the quiescent state during SC self-renewal in adult muscle regeneration.